Fructose and mannose metabolism in Rothia mucilaginosa ATCC 25296
Subsystem of iRM23NL: Genome-scale metabolic model of Rothia mucilaginosa DSM20746 (BioModels MODEL2310240001), a genome-scale metabolic model of Rothia mucilaginosa ATCC 25296. It holds 6 reactions and 4 genes.

1. Hexokinase (D-mannose:ATP) (HEX4), EC 2.7.1.1, 2.7.1.7
   ATP + D-Mannose -> ADP + H+ + D-Mannose 6-phosphate  (cytosol)

2. Mannose-6-phosphate isomerase (MAN6PI), EC 5.3.1.8
   D-Mannose 6-phosphate <-> D-Fructose 6-phosphate  (cytosol)
   Genes: ROTMU0001_RS06915

3. Hexokinase (D-fructose:ATP) (HEX7), EC 2.7.1.1, 2.7.1.4
   ATP + D-Fructose -> ADP + D-Fructose 6-phosphate + H+  (cytosol)
   Genes: ROTMU0001_RS02475

4. Triose-phosphate isomerase (TPI), EC 5.3.1.1
   Dihydroxyacetone phosphate <-> Glyceraldehyde 3-phosphate  (cytosol)
   Genes: ROTMU0001_RS08045

5. GDP-mannose phyrophosphatase (GDPMNP), EC 3.6.1.-, 3.6.1.21
   GDP-D-mannose + H2O -> GMP + 2 H+ + D-Mannose 1-phosphate  (cytosol)

6. Mannose-1-phosphate guanylyltransferase (GDP) (MAN1PT2), EC 2.7.7.22
   GDP + H+ + D-Mannose 1-phosphate -> GDP-D-mannose + Phosphate  (cytosol)
   Genes: ROTMU0001_RS07225

Genes: ROTMU0001_RS02475, ROTMU0001_RS07225, ROTMU0001_RS06915, ROTMU0001_RS08045